# KLF12 (KLF transcription factor 12)

Organism: Homo sapiens
Source: CollecTRI2
Regulator class: DNA-binding transcription factor
Content: signed links from curated resources and from text mining of abstracts (ExTRI2); counts in brackets are statements of an increase or a decrease

Activated targets (9):
- MMP2 (matrix metallopeptidase 2): ExTRI2; PMID 30482501
- SLC14A2 (solute carrier family 14 member 2): GEREDB; PMID 16615998
- CD274 (CD274 molecule): ExTRI2 (9 up, 0 down); PMID 37606530
- MMP9 (matrix metallopeptidase 9): ExTRI2; PMID 30482501
- CCND1 (cyclin D1): ExTRI2; PMID 30482501
- PTCH1 (patched 1): ExTRI2; PMID 34104947
- GLI1 (GLI family zinc finger 1): ExTRI2; PMID 34104947
- HHIP (hedgehog interacting protein): ExTRI2; PMID 34104947
- EGR1 (early growth response 1): ExTRI2; PMID 27442508

Repressed targets (17):
- TFAP2A (transcription factor AP-2 alpha): ExTRI2, TRRUST, DoRothEA_A (0 up, 5 down); PMID 10704285, 11373277, 9858544
- PRL (prolactin): ExTRI2, TRRUST (0 up, 3 down); PMID 23458459
- WNT11 (Wnt family member 11): GEREDB; PMID 19048294
- LGALS1 (galectin 1): ExTRI2 (0 up, 2 down); PMID 37586772
- TBXT (T-box transcription factor T): GEREDB; PMID 19048294
- BTG3 (BTG anti-proliferation factor 3): ExTRI2; PMID 31300511
- IGFBP1 (insulin like growth factor binding protein 1): ExTRI2, NTNU Curated (0 up, 2 down); PMID 23458459
- WNT4 (Wnt family member 4): ExTRI2; PMID 34778905
- CDKN1A (cyclin dependent kinase inhibitor 1A): ExTRI2 (0 up, 2 down); PMID 37156774
- LIF (LIF interleukin 6 family cytokine): ExTRI2 (0 up, 3 down); PMID 30109142
- IL21R (interleukin 21 receptor): ExTRI2; PMID 31300511
- NR4A1 (nuclear receptor subfamily 4 group A member 1): ExTRI2 (0 up, 3 down); PMID 28359310
- SPHK1 (sphingosine kinase 1): ExTRI2 (0 up, 2 down); PMID 37543362
- ENO2 (enolase 2): ExTRI2 (0 up, 3 down); PMID 33279628
- FOXO1 (forkhead box O1): ExTRI2 (0 up, 2 down); PMID 26223982
- AP2A1 (adaptor related protein complex 2 subunit alpha 1): ExTRI2 (1 up, 3 down); PMID 11373277
- ISG15 (ISG15 ubiquitin like modifier): ExTRI2 (1 up, 2 down); PMID 33797839

Targets with no sign in the literature, given a positive sign by the database's default rules (9):
- ACLY (ATP citrate lyase): ExTRI2; PMID 36121916
- DVL2 (dishevelled segment polarity protein 2): ExTRI2; PMID 30866999
- IDH2 (isocitrate dehydrogenase (NADP(+)) 2): ExTRI2; PMID 36121916
- IL21 (interleukin 21): ExTRI2; PMID 31300511
- LDHA (lactate dehydrogenase A): ExTRI2; PMID 36121916
- ME2 (malic enzyme 2): ExTRI2; PMID 36121916
- MIR618 (microRNA 618): ExTRI2; PMID 31819516
- PACERR (PTGS2 antisense NFKB1 complex-mediated expression regulator RNA): ExTRI2; PMID 35526050
- SLC47A1 (solute carrier family 47 member 1): ExTRI2, GEREDB; PMID 19745787
